Organism: Burkholderia pseudomallei (strain K96243)

Member: L-carnitine dehydrogenase, gene BPSS0568, UniProt Q63MT0, EC 1.1.1.108
  carnitine + NAD(+) = 3-dehydrocarnitine + NADH + H(+) [RHEA:19265]
  Location: Cytoplasm
  Function: Catalyzes the NAD(+)-dependent oxidation of L-carnitine to 3-dehydrocarnitine.
  Evidence for the pathway: by sequence model

Pathway: carnitine metabolism (amine and polyamine metabolism) in Burkholderia pseudomallei (strain K96243).
